UMP biosynthesis via de novo pathway in Chlorobium luteolum (strain DSM 273 / BCRC 81028 / 2530) (Pelodictyon luteolum)

Class: Pyrimidine metabolism

Sub-pathway: (S)-dihydroorotate from bicarbonate
Step 2 of 3: Aspartate carbamoyltransferase catalytic subunit, gene pyrB (Plut_0492), UniProt Q3B5K1, EC 2.1.3.2
  carbamoyl phosphate + L-aspartate = N-carbamoyl-L-aspartate + phosphate + H(+) [RHEA:20013]
  Evidence for the pathway: by sequence model
